Regulon: HrcA regulon
Species: Erythrobacter sp. NAP1
Database: RegPrecise 3
Biological process: Heat shock response
Effector: Heat shock
Regulator family: HrcA
Regulator locus tag: NAP1_05320
Regulog: HrcA - Sphingomonadales
Regulator type: Transcription factor
Regulation mode: repressor
Size: 2 genes in 1 operons
Method: comparative genomics reconstruction; positions are relative to the first gene's start codon

Regulated operons:
- groS-groL. Site: CTGGCACTCTTATGCCAAGAGTGCCAA at -63 (score 7). Genes: groS (NAP1_11773): Heat shock protein 60 family co-chaperone GroES; groL (NAP1_11778): Heat shock protein 60 family chaperone GroEL.
